RHEA:50024: dodecanoyl-CoA + H2O = S-dodecanoyl-4'-phosphopantetheine + adenosine 3',5'-bisphosphate + 2 H(+)

Left side:
- dodecanoyl-CoA [lauroyl-CoA(4−)]: CHEBI:57375; formula C33H54N7O17P3S, charge -4; SMILES CCCCCCCCCCCC(=O)SCCNC(=O)CCNC(=O)[C@H](O)C(C)(C)COP(=O)([O-])OP(=O)([O-])OC[C@H]1O[C@@H](n2cnc3c(N)ncnc32)[C@H](O)[C@@H]1OP(=O)([O-])[O-]
- H2O [water]: CHEBI:15377; formula H2O, charge 0; SMILES O
Right side:
- S-dodecanoyl-4'-phosphopantetheine [S-dodecanoyl-4'-phosphopantetheine(2−)]: CHEBI:132015; formula C23H43N2O8PS, charge -2; SMILES CCCCCCCCCCCC(=O)SCCNC(=O)CCNC(=O)[C@H](O)C(C)(C)COP(=O)([O-])[O-]
- adenosine 3',5'-bisphosphate [adenosine 3',5'-bismonophosphate(4−)]: CHEBI:58343; formula C10H11N5O10P2, charge -4; SMILES Nc1ncnc2c1ncn2[C@@H]1O[C@H](COP(=O)([O-])[O-])[C@@H](OP(=O)([O-])[O-])[C@H]1O
- 2 x H(+) [hydron]: CHEBI:15378; formula H, charge 1; SMILES [H+]
Reaction SMILES (left to right): CCCCCCCCCCCC(=O)SCCNC(=O)CCNC(=O)[C@H](O)C(C)(C)COP(=O)([O-])OP(=O)([O-])OC[C@H]1O[C@@H](N2C=NC3=C2N=CN=C3N)[C@H](O)[C@@H]1OP(=O)([O-])[O-].[H]O[H]>>CCCCCCCCCCCC(=O)SCCNC(=O)CCNC(=O)[C@H](O)C(C)(C)COP(=O)([O-])[O-].NC1=NC=NC2=C1N=CN2[C@@H]1O[C@H](COP(=O)([O-])[O-])[C@@H](OP(=O)([O-])[O-])[C@H]1O.[H+].[H+]
Status: approved, chemically balanced.
Gene Ontology function: GO:0010945 coenzyme A diphosphatase activity
Specific form of: an acyl-CoA + H2O = an acyl-4'-phosphopantetheine + adenosine 3',5'-bisphosphate + 2 H(+) (RHEA:50044)

Enzymes curated in Swiss-Prot (9 proteins, 7 organisms):
- Mus musculus (Mouse): Nudt19, Acyl-coenzyme A diphosphatase NUDT19 (P11930; physiological direction left-to-right; experimental; PMID:16185196); Nudt7, Peroxisomal coenzyme A diphosphatase NUDT7 (Q99P30; physiological direction left-to-right; experimental; PMID:18799520)
- Gallus gallus (Chicken): NUDT19, Acyl-coenzyme A diphosphatase NUDT19 (Q5ZL13; physiological direction left-to-right; by similarity)
- Homo sapiens (Human): NUDT19, Acyl-coenzyme A diphosphatase NUDT19 (A8MXV4; physiological direction left-to-right; by similarity); NUDT7, Peroxisomal coenzyme A diphosphatase NUDT7 (P0C024; physiological direction left-to-right; by similarity)
- Mus caroli (Ryukyu mouse) (Ricefield mouse): Nudt19, Acyl-coenzyme A diphosphatase NUDT19 (Q7M0H3; physiological direction left-to-right; by similarity)
- Mus saxicola (Elliot's brown spiny mouse) (Rock-loving mouse): Nudt19, Acyl-coenzyme A diphosphatase NUDT19 (Q7M0H4; physiological direction left-to-right; by similarity)
- Rattus norvegicus (Rat): Nudt19, Acyl-coenzyme A diphosphatase NUDT19 (Q6AYD9; physiological direction left-to-right; by similarity)
- Xenopus laevis (African clawed frog): nudt19, Acyl-coenzyme A diphosphatase NUDT19 (Q5PQ50; physiological direction left-to-right; by similarity)

Literature: PMID:16185196, PMID:18799520
